dehydroxymethylepoxyquinomicin
Homo sapiens, Comparative Toxicogenomics Database, MeSH C464444

Dehydroxymethylepoxyquinomicin results in increased cleavage of protein:
- CASP3, CASP6, CASP8, CASP9, PARP1 (PMID 15501958)

Dehydroxymethylepoxyquinomicin results in decreased expression of protein:
- BIRC2, BIRC3, XIAP (PMID 15501958)

Dehydroxymethylepoxyquinomicin results in decreased localization of protein:
- NFKB1 (PMID 15501958)

Interactions in context:
- [dehydroxymethylepoxyquinomicin co-treated with TNF protein] results in decreased expression of BIRC5 (PMID 16211219)
- dehydroxymethylepoxyquinomicin inhibits the reaction [titanium dioxide results in increased activity of CASP1 protein] (PMID 30320338)
- pyrazolanthrone inhibits the reaction [dehydroxymethylepoxyquinomicin results in increased cleavage of CASP3 protein] (PMID 15501958)
- pyrazolanthrone inhibits the reaction [dehydroxymethylepoxyquinomicin results in increased cleavage of CASP6 protein] (PMID 15501958)
- pyrazolanthrone inhibits the reaction [dehydroxymethylepoxyquinomicin results in increased cleavage of CASP8 protein] (PMID 15501958)
- pyrazolanthrone inhibits the reaction [dehydroxymethylepoxyquinomicin results in increased cleavage of CASP9 protein] (PMID 15501958)
- [dehydroxymethylepoxyquinomicin co-treated with TNF protein] results in decreased expression of CFLAR (PMID 16211219)
- [dehydroxymethylepoxyquinomicin co-treated with titanium dioxide] results in increased expression of IL1B mRNA (PMID 30320338)
- dehydroxymethylepoxyquinomicin inhibits the reaction [titanium dioxide results in increased secretion of IL1B protein] (PMID 30320338)
- pyrazolanthrone inhibits the reaction [dehydroxymethylepoxyquinomicin results in increased cleavage of PARP1 protein] (PMID 15501958)
- [dehydroxymethylepoxyquinomicin co-treated with titanium dioxide] results in decreased activity of RELA protein (PMID 30320338)
- dehydroxymethylepoxyquinomicin results in decreased localization of and results in decreased activity of RELA protein (PMID 15501958)
